Reaction: Bis(4'-chlorophenyl)acetate <-> H2O + 2,2-Bis(4'-chlorophenyl)ethanol (SABIO-RK)
Pathways: DDT degradation
KEGG Reaction: R05481